# Diphosphoinositol polyphosphate phosphohydrolase 3-beta (gene NUDT11, UniProt Q96G61, HMDBP08776, locus Xp11.22); also called DIPP-3-beta, DIPP3-beta, Diadenosine 5',5'''-P1,P6-hexaphosphate hydrolase 3-beta, Nucleoside diphosphate-linked moiety X motif 11, Nudix motif 11, hAps1, hDIPP3beta, Diadenosine hexaphosphate hydrolase (AMP-forming)

Organism: Homo sapiens
EC: 3.6.1.52, 3.6.1.60
Location: Cytoplasm
General function: Involved in hydrolase activity
Specific function: Cleaves a beta-phosphate from the diphosphate groups in PP-InsP5 (diphosphoinositol pentakisphosphate), suggesting that it may play a role in signal transduction. Also able to catalyze the hydrolysis of dinucleoside oligophosphates, with Ap6A and Ap5A being the preferred substrates. The major reaction products are ADP and p4a from Ap6A and ADP and ATP from Ap5A. Also able to hydrolyze 5-phosphoribose 1-diphosphate.
Domains: NUDIX (PF00293)

## Reactions
Diphospho-myo-inositol polyphosphate + Water = myo-inositol polyphosphate + Phosphate (experimental data)
P(1),P(5)-bis(5'-adenosyl)pentaphosphate + Water = Adenosine tetraphosphate + Adenosine monophosphate (experimental data)

## Associated metabolites
Magnesium; Manganese; Diadenosine hexaphosphate; Phosphate; Water; myo-Inositol hexakisphosphate; 5-Diphosphoinositol pentakisphosphate; Adenosine 5'-pentaphosphate; Adenosine monophosphate; Adenosine tetraphosphate

## Gene Ontology
Cellular component: cytoplasm; intracellular
Function: hydrolase activity; catalytic activity
Molecular function: diphosphoinositol-polyphosphate diphosphatase activity; inositol diphosphate tetrakisphosphate diphosphatase activity; inositol-1,5-bisdiphosphate-2,3,4,6-tetrakisphosphate 1-diphosphatase activity; inositol-1,5-bisdiphosphate-2,3,4,6-tetrakisphosphate 5-diphosphatase activity; inositol-1-diphosphate-2,3,4,5,6-pentakisphosphate diphosphatase activity; inositol-3,5-bisdiphosphate-2,3,4,6-tetrakisphosphate 5-diphosphatase activity; inositol-3-diphosphate-1,2,4,5,6-pentakisphosphate diphosphatase activity; inositol-5-diphosphate-1,2,3,4,6-pentakisphosphate diphosphatase activity; metal ion binding

## References
PMID 14702039, PMID 15489334, PMID 15772651, PMID 12105228, PMID 12121577, PMID 12370170